Characterised fungal biosynthetic genes: lecanoric acid (FunBGCs)

Organism: Preussia isomera XL1326

Genes, in cluster order
- Preu6 (UNY67719.1; 2197 aa, +): polyketide synthase Preu6